Structure of C1q
Emerging and Novel Functions of Complement Protein C1q. Lubna Kouser, et al. Front Immunol. 2015;6:317. PMC4484229, F1

Structure of C1q. The hexameric C1q molecule (460 kDa) has a tulip-like structure, composed of nine non-covalently linked subunits of six A, B, and C chains; A–B dimer is 52,750 Da and C–C dimer is 47,600 Da. Fragments of C1q after pepsin digestion at pH 4.4 contain six intact connecting strands and small non-collagen-like peptides. After partial proteolysis with collagenase at pH 7.4, the globular regions (gC1q) appear intact. C1q binds to Fc regions of IgG or IgM, HIV-1, phosphatidylserine, HTLV-1, C-reactive protein, damaged neurons, myelin debris, amyloid fibrils, and apoptotic cells via the gC1q domain. The collagen-like region binds to serine proteases such as C1r and C1s leading to activation of the classical pathway. Collagen region of C1q also binds to C1q receptors (most notably, cC1qR or calreticulin using CD91 as a cell-surface adaptor) to augment phagocytosis by phagocytic cells and mount a pro-inflammatory immune response.
